Text mining of the figure suggests these Homo sapiens genes: CDH1, CDC7, CDC42, FAR1

Caption: The filamentation signaling pathway recovered completely. (A) The main chain of the filamentation pathway (KEGG Database), (B) PathFinder output for Sho1-Tec1 pair (100% recall, 12% precision). For (A), the dashed links indicate interactions that do not exists in the database. For (B), the interactions that were predicted as false negatives were shown with dashed lines. The proteins that were not on the main chain of any pathway were not colored, whereas proteins that are part of other pathways were colored.
Paper: PathFinder: mining signal transduction pathway segments from protein-protein interaction networks. Gurkan Bebek, et al. BMC Bioinformatics. 2007;8:335-335. PMC2100073, F6
Pathway figure: Filamentation signaling pathway recovered completely
